Benzo(a)pyrene
Macaca mulatta, Comparative Toxicogenomics Database, MeSH D001564

Effects on cell and tissue processes:
- Benzo(a)pyrene results in decreased cellular metabolic process, in Hepatocytes, Cells, Cultured (PMID 34509578)
- Benzo(a)pyrene results in decreased cellular response to DNA damage stimulus, in Hepatocytes, Cells, Cultured (PMID 34509578)
